waaY, lipopolysaccharide core biosynthesis protein (Escherichia coli K-12)

Lipid-related gene in the LIPID MAPS Proteome Database (LMP007692). Gene ID 948145. UniProt P27240.

Synonyms: ECK3615; JW3600; rfaY
Summary: The lipopolysaccharide of Escherichia coli K-12 consists of two major components: the hydrophobic lipid A moiety inserted into the outer membrane and the phosphorylated core oligosaccharide . [More information is available at EcoCyc: EG11425].